Organisms with evidence: Homo sapiens
Source: MetaCyc
The source copy stores no step order; order and directions below are inferred from shared metabolites.

Reaction steps:
1. 1,8-cineole + a reduced [NADPH-hemoprotein reductase] + oxygen => 2-exo-hydroxy-1,8-cineole + an oxidized [NADPH-hemoprotein reductase] + H2O (EC 1.14.14.56)
   enzyme: 1,8-cineole 2-exo-monooxygenase [Homo sapiens], encoded by CYP3A4 (P08684); located in endoplasmic reticulum membrane, cytoplasm, endoplasmic reticulum
2. 2-exo-hydroxy-1,8-cineole + NAD+ => 6-oxo-1,8-cineole + NADH + H+ (EC 1.1.1.241)
   enzyme: 6-endo-hydroxycineole dehydrogenase, gene not recorded; cofactors: NAD+
3. 6-oxo-1,8-cineole + oxygen + NADPH + H+ => 1,6,6-trimethyl-2,7-dioxobicyclo-(3,2,2)nonan-3-one + H2O + NADP+ (EC 1.14.13.51)
   enzyme: 6-oxocineole oxygenase, gene not recorded; cofactors: NADPH
4. 1,6,6-trimethyl-2,7-dioxobicyclo-(3,2,2)nonan-3-one => 4,5-dihydro-5,5-dimethyl-4-(3-oxobutyl)furan-2(3H)-one (spontaneous)

Genes (1): CYP3A4

The pathway described above is: 1,8-cineole degradation

Identifier: 6-HYDROXYCINEOLE-DEGRADATION-PWY
Synonyms: 1,8-cineole degradation,6-hydroxycineole degradation
Pathway class: Terpenoid Degradation
Expected taxonomic range: Bacteria
